Reactions of EC class 2.3.2 outside named pathways (BKMS-react) (part 2 of 2)

- protein-glutamine gamma-glutamyltransferase (EC 2.3.2.13): transforming growth factor-beta glutamine + alkylamine = transforming growth factor-beta N5-alkylglutamine + NH3
   note: natural substrates, generic
   ids: BRENDA BS457269
- cyclo-(L-Trp-L-Trp) synthase (EC 2.3.2.B16): L-tryptophanyl-tRNATrp + L-prolyl-tRNAPro = tRNATrp + tRNAPro + cyclo(L-tryptophanyl-L-prolyl)
   note: natural substrates, nucleotide
   ids: BRENDA BS457211
- arginyltransferase (EC 2.3.2.8): L-Arg-tRNA + apolipoprotein A-I = tRNAArg + L-Arg-[apolipoprotein A-I]
   note: natural substrates, generic, nucleotide
   ids: BRENDA BS386521
- arginyltransferase (EC 2.3.2.8): L-Arg-tRNAArg + alpha-1-antitrypsin = tRNAArg + L-Arg-[alpha-1-antitrypsin]
   note: natural substrates, generic, nucleotide
   ids: BRENDA BS386520
- arginyltransferase (EC 2.3.2.8): L-Arg-tRNAArg + apolipoprotein E = tRNAArg + L-Arg-[apolipoprotein E]
   note: natural substrates, generic, nucleotide
   ids: BRENDA BS386522
- arginyltransferase (EC 2.3.2.8): L-Arg-tRNAArg + calreticulin = tRNAArg + L-Arg-[calreticulin]
   note: natural substrates, generic, nucleotide
   ids: BRENDA BS386523
- arginyltransferase (EC 2.3.2.8): L-Arg-tRNAArg + protein-disulfide isomerase = tRNAArg + L-Arg-[protein-disulfide isomerase]
   note: natural substrates, generic, nucleotide
   ids: BRENDA BS386527
- arginyltransferase (EC 2.3.2.8): L-Arg-tRNAArg + hemopexin = tRNAArg + L-Arg-[hemopexin]
   note: natural substrates, generic, nucleotide
   ids: BRENDA BS386526
- arginyltransferase (EC 2.3.2.8): L-Arg-tRNAArg + contrapsin-like protease inhibitor-3 = tRNAArg + L-Arg-[contrapsin-like protease inhibitor-3]
   note: natural substrates, generic, nucleotide
   ids: BRENDA BS386524
- arginyltransferase (EC 2.3.2.8): L-Arg-tRNAArg + glucose-related protein 78 = tRNAArg + L-Arg-[glucose-related protein 78]
   note: natural substrates, generic, nucleotide
   ids: BRENDA BS386525
- ubiquitin transferase RING E3 (cullin-dependent) (EC 2.3.2.B13): S-ubiquitinyl-[cullin-RING-E3-ubiquitin-carrier protein]-L-cysteine + [acceptor protein]-L-lysine = [cullin-RING-E3-ubiquitin-carrier protein]-L-cysteine + N6-ubiquitinyl-[acceptor protein]-L-lysine
   note: natural substrates, generic, protein
   ids: BRENDA BR51016
- RING-type E3 ubiquitin transferase (EC 2.3.2.27): S-ubiquitinyl-[E2 ubiquitin-conjugating enzyme]-L-cysteine + [acceptor protein]-L-lysine = [E2 ubiquitin-conjugating enzyme]-L-cysteine + N6-ubiquitinyl-[acceptor protein]-L-lysine
   note: natural substrates, generic, protein
   ids: BRENDA BS434801
- RING-type E3 ubiquitin transferase (EC 2.3.2.27): S-ubiquitinyl-[E2 ubiquitin-conjugating enzyme Ubc13]-L-cysteine + [acceptor protein]-L-lysine = [E2 ubiquitin-conjugating enzyme Ubc13]-L-cysteine + N6-ubiquitinyl-[acceptor protein]-L-lysine
   note: natural substrates, generic, protein
   ids: BRENDA BS434799
- RING-type E3 ubiquitin transferase (EC 2.3.2.27): S-ubiquitinyl-[E2 ubiquitin-conjugating enzyme UbcH7]-L-cysteine + [acceptor protein]-L-lysine = [E2 ubiquitin-conjugating enzyme UbcH7]-L-cysteine + N6-ubiquitinyl-[acceptor protein]-L-lysine
   note: natural substrates, generic, protein
   ids: BRENDA BS434800
- E2:E3 ubiquitin transferase (EC 2.3.2.B8): S-ubiquitinyl-[ubiquitin-carrier protein E2]-L-cysteine + [HECT-E3-ubiquitin-carrier protein]-L-cysteine = [ubiquitin-carrier protein E2]-L-cysteine + S-ubiquitinyl-[HECT-E3-ubiquitin-carrier protein]-L-cysteine
   note: natural substrates, protein
   ids: BRENDA BR50914
- cyclo(L-tyrosyl-L-tyrosyl) synthase (EC 2.3.2.21): L-tyrosyl-tRNATyr + L-phenylalanyl-tRNAPhe = tRNATyr + tRNAPhe + cyclo(L-tyrosyl-L-phenylalanyl)
   note: natural substrates, nucleotide
   ids: BRENDA BS457213
- lysine/arginine leucyltransferase (EC 2.3.2.6): L-phenylalanyl-tRNA(Phe) + L-arginyl-peptide = tRNA(Phe) + L-phenylalanyl-L-arginyl-protein
   note: natural substrates, nucleotide
   ids: BRENDA BS419449
- cyclo(L-leucyl-L-phenylalanyl) synthase (EC 2.3.2.20): L-phenylalanyl-tRNAPhe + L-methionyl-tRNAMet = tRNAPhe + tRNAMet + cyclo(L-phenylalanyl-L-methionyl)
   note: natural substrates, nucleotide
   ids: BRENDA BS434679
- cyclo(L-leucyl-L-phenylalanyl) synthase (EC 2.3.2.20): L-phenylalanyl-tRNAPhe + L-tyrosinyl-tRNATyr = tRNAPhe + tRNATyr + cyclo(L-phenylalanyl-L-tyrosinyl)
   note: natural substrates, generic, nucleotide
   ids: BRENDA BS434681
- cyclo-(L-Trp-L-Trp) synthase (EC 2.3.2.B16): L-tryptophanyl-tRNATrp + L-valyl-tRNAVal = tRNATrp + tRNAVal + cyclo(L-tryptophanyl-L-valyl)
   note: natural substrates, nucleotide
   ids: BRENDA BS457212
- ubiquitin transferase RING E3 (calmodulin-selective) (EC 2.3.2.B11): S-ubiquitinyl-[RING-E3-ubiquitin-carrier protein]-L-cysteine + [calmodulin]-L-lysine22 = [RING-E3-ubiquitin-carrier protein]-L-cysteine + N6-ubiquitinyl-[calmodulin]-L-lysine22
   note: natural substrates, protein
   ids: BRENDA BR50825
- ubiquitin transferase U-box E4 (EC 2.3.2.B12): S-ubiquitinyl-[U-box-E4-ubiquitin-carrier protein]-L-cysteine + N6-ubiquitinyl-[acceptor protein]-L-lysine = [U-box-E4-ubiquitin-carrier protein]-L-cysteine + N6-(N6-ubiquitinyl-L-lysyl)-ubiquitinyl-[acceptor protein]-L-lysine
   note: natural substrates
   ids: BRENDA BR50910
- ubiquitin transferase U-box E4 (EC 2.3.2.B12): S-ubiquitinyl-[U-box-E4-ubiquitin-carrier protein]-L-cysteine + N6-ubiquitinyl-[acceptor protein]-L-lysine = [U-box-E4-ubiquitin-carrier protein]-L-cysteine + N6-[N6-ubiquitinyl-L-lysyl]-ubiquitinyl-[acceptor protein]-L-lysine
   note: natural substrates
   ids: BRENDA BR50909
- gamma-glutamyltransferase (EC 2.3.2.2): (5-L-glutamyl)-peptide + acceptor + H+ = peptide + 5-L-glutamyl amino acid
   note: natural substrates, generic
   ids: BRENDA BS321630
- gamma-glutamyltransferase (EC 2.3.2.2): 5-D/L-glutamyl-phenylhydrazine + acceptor = phenylhydrazine + 5-L-glutamyl-acceptor
   note: natural substrates, generic
   ids: BRENDA BS321687
- lysyltransferase (EC 2.3.2.3): L-lysyl-tRNALys + phosphatidylglycerol = tRNALys + 3-phosphatidyl-1'-(3'-O-L-lysyl)glycerol
   note: natural substrates, generic, nucleotide
   ids: BRENDA BS321691
- gamma-glutamyltransferase (EC 2.3.2.2): poly(gamma-glutamic acid) + H2O = D-Glu + L-Glu
   note: natural substrates, polymer
   ids: BRENDA BS375248
- ubiquitin transferase RING E3 (calmodulin-selective) (EC 2.3.2.B11): [RING-E3-ubiquitin-carrier protein]-S-ubiquitinyl-L-cysteine + [calmodulin]-L-lysine = [RING-E3-ubiquitin-carrier protein]-L-cysteine + [calmodulin]-N6-ubiquitinyl-L-lysine
   note: natural substrates, protein
   ids: BRENDA BS363638
- HECT-type E3 ubiquitin transferase (EC 2.3.2.26); RING-type E3 ubiquitin transferase (EC 2.3.2.27); RBR-type E3 ubiquitin transferase (EC 2.3.2.31): [E2 ubiquitin-conjugating enzyme]-S-ubiquitinyl-L-cysteine + [acceptor protein]-L-lysine = [E2 ubiquitin-conjugating enzyme]-L-cysteine + [acceptor protein]-N6-ubiquitinyl-L-lysine
   note: natural substrates, generic, protein
   ids: BRENDA BR50908
- HECT-type E3 ubiquitin transferase (EC 2.3.2.26): [HECT-type E3 ubiquitin transferase]-S-ubiquitinyl-L-cysteine + [acceptor protein]-L-lysine = [HECT-type E3 ubiquitin transferase]-L-cysteine + [acceptor protein]-N6-ubiquitinyl-L-lysine
   note: natural substrates, generic, protein
   ids: BRENDA BR51408
- RBR-type E3 ubiquitin transferase (EC 2.3.2.31): [E2 ubiquitin-conjugating enzyme UBCH7]-S-ubiquitinyl-L-cysteine + [acceptor protein]-L-lysine = [E2 ubiquitin-conjugating enzyme UBCH7]-L-cysteine + [acceptor protein]-N6-ubiquitinyl-L-lysine
   note: natural substrates, generic, protein
   ids: BRENDA BS442615
- RBR-type E3 ubiquitin transferase (EC 2.3.2.31): [RBR-type E3 ubiquitin transferase]-S-ubiquitinyl-L-cysteine + [acceptor protein]-L-lysine = [RBR-type E3 ubiquitin transferase]-L-cysteine + [acceptor protein]-N6-ubiquitinyl-L-lysine
   note: natural substrates, generic, protein
   ids: BRENDA BR52252
- RBR-type E3 ubiquitin transferase (EC 2.3.2.31): [E2 ubiquitin-conjugating enzyme cullin-1]-S-ubiquitinyl-L-cysteine + [acceptor protein]-L-lysine = [E2 ubiquitin-conjugating enzyme cullin-1]-L-cysteine + [acceptor protein]-N6-ubiquitinyl-L-lysine
   note: natural substrates, generic, protein
   ids: BRENDA BS442609
- RBR-type E3 ubiquitin transferase (EC 2.3.2.31): [E2 ubiquitin-conjugating enzyme cullin-2]-S-ubiquitinyl-L-cysteine + [acceptor protein]-L-lysine = [E2 ubiquitin-conjugating enzyme cullin-2]-L-cysteine + [acceptor protein]-N6-ubiquitinyl-L-lysine
   note: natural substrates, generic, protein
   ids: BRENDA BS442610
- RBR-type E3 ubiquitin transferase (EC 2.3.2.31): [E2 ubiquitin-conjugating enzyme cullin-3]-S-ubiquitinyl-L-cysteine + [acceptor protein]-L-lysine = [E2 ubiquitin-conjugating enzyme cullin-3]-L-cysteine + [acceptor protein]-N6-ubiquitinyl-L-lysine
   note: natural substrates, generic, protein
   ids: BRENDA BS442611
- RBR-type E3 ubiquitin transferase (EC 2.3.2.31): [E2 ubiquitin-conjugating enzyme cullin-4A]-S-ubiquitinyl-L-cysteine + [acceptor protein]-L-lysine = [E2 ubiquitin-conjugating enzyme cullin-4A]-L-cysteine + [acceptor protein]-N6-ubiquitinyl-L-lysine
   note: natural substrates, generic, protein
   ids: BRENDA BS442612
- RBR-type E3 ubiquitin transferase (EC 2.3.2.31): [E2 ubiquitin-conjugating enzyme cullin-5]-S-ubiquitinyl-L-cysteine + [acceptor protein]-L-lysine = [E2 ubiquitin-conjugating enzyme cullin-5]-L-cysteine + [acceptor protein]-N6-ubiquitinyl-L-lysine
   note: natural substrates, generic, protein
   ids: BRENDA BS442613
- RBR-type E3 ubiquitin transferase (EC 2.3.2.31): [E2 ubiquitin-conjugating enzyme UbcH5]-S-ubiquitinyl-L-cysteine + [acceptor protein]-L-lysine = [E2 ubiquitin-conjugating enzyme UbcH5]-L-cysteine + [acceptor protein]-N6-ubiquitinyl-L-lysine
   note: natural substrates, generic, protein
   ids: BRENDA BS442614
- RING-type E3 ubiquitin transferase (EC 2.3.2.27): [RING-E3-ubiquitin-carrier protein TRIM25]-S-ubiquitinyl-L-cysteine + [RIG-I]-L-lysine = [RING-E3-ubiquitin-carrier protein TRIM25]-L-cysteine + [RIG-I]-N6-ubiquitinyl-L-lysine
   note: natural substrates, protein
   ids: BRENDA BS427577
- L-allo-isoleucyltransferase (EC 2.3.2.28): S-L-allo-isoleucyl-[CmaA-protein-T-domain]-4'-phosphopantetheinyl-L-allo-isoleucyl thioester + [CmaD -protein]-4'-phosphopantetheine = [CmaA-protein-T-domain]-4'-phosphopantetheine + S-L-allo-isoleucyl-[CmaD-protein]-4'-phosphopantetheine
   note: natural substrates, protein
   ids: BRENDA BS429394
- N-terminal E2 ubiquitin-conjugating enzyme (EC 2.3.2.25): S-ubiquitinyl-[E1 ubiquitin-activating enzyme]-L-cysteine + [acceptor protein]-N-terminal-amino acid = [E1 ubiquitin-activating enzyme]-L-cysteine + N-terminal-ubiquitinyl-[acceptor protein]
   note: natural substrates, generic, protein
   ids: BRENDA BR50913
- E2 ubiquitin-conjugating enzyme (EC 2.3.2.23): S-ubiquitinyl-[E1 ubiquitin-activating enzyme]-L-cysteine + [E2 ubiquitin-conjugating enzyme]-L-cysteine = [E1 ubiquitin-activating enzyme]-L-cysteine + S-ubiquitinyl-[E2 ubiquitin-conjugating enzyme]-L-cysteine
   note: natural substrates
   ids: BRENDA BR50911
- N-terminal E2 ubiquitin-conjugating enzyme (EC 2.3.2.25): S-ubiquitinyl-[N-terminal E2 ubiquitin-conjugating E2 enzyme]-L-cysteine + [acceptor protein]-N-terminal-amino acid = [N-terminal E2 ubiquitin-conjugating enzyme]-L-cysteine + N-ubiquitinyl-[acceptor protein]-N-terminal amino acid
   note: natural substrates, generic
   ids: BRENDA BR51406
- N-terminal E2 ubiquitin-conjugating enzyme (EC 2.3.2.25): S-ubiquitinyl-[E1 ubiquitin-activating enzyme]-L-cysteine + [N-terminal E2 ubiquitin-conjugating enzyme]-L-cysteine = [E1 ubiquitin-activating enzyme]-L-cysteine + S-ubiquitinyl-[N-terminal ubiquitin-conjugating enzyme]-L-cysteine
   note: natural substrates
   ids: BRENDA BR51405
- (E3-independent) E2 ubiquitin-conjugating enzyme (EC 2.3.2.24): [(E3-independent) E2 ubiquitin-conjugating E2 enzyme]-S-monoubiquitinyl-L-cysteine + [acceptor protein]-L-lysine = [(E3-independent) E2 ubiquitin-conjugating enzyme]-L-cysteine + [acceptor protein]-N6-monoubiquitinyl-L-lysine
   note: natural substrates, generic, protein
   ids: BRENDA BR51404
- (E3-independent) E2 ubiquitin-conjugating enzyme (EC 2.3.2.24): [E1 ubiquitin-activating enzyme]-S-ubiquitinyl-L-cysteine + [(E3-independent) E2 ubiquitin-conjugating enzyme]-L-cysteine = [E1 ubiquitin-activating enzyme]-L-cysteine + [(E3-independent) ubiquitin-conjugating enzyme]-S-monoubiquitinyl-L-cysteine
   note: natural substrates
   ids: BRENDA BR51403
- (E3-independent) E2 ubiquitin-conjugating enzyme (EC 2.3.2.24): [E1 ubiquitin-activating enzyme]-S-ubiquitinyl-L-cysteine + [acceptor protein]-L-lysine = [E1 ubiquitin-activating enzyme]-L-cysteine + [acceptor protein]-N6-monoubiquitinyl-L-lysine
   note: natural substrates, generic, protein
   ids: BRENDA BR50912
- N-terminal E2 ubiquitin-conjugating enzyme (EC 2.3.2.25): S-ubiquitinyl-[E1 ubiquitin-activating enzyme]-L-cysteine + [huntingtin]-N-terminal-amino acid = [E1 ubiquitin-activating enzyme]-L-cysteine + N-terminal-ubiquitinyl-[huntingtin]
   note: natural substrates
   ids: BRENDA BS457260
- N-terminal E2 ubiquitin-conjugating enzyme (EC 2.3.2.25): S-ubiquitinyl-[E1 ubiquitin-activating enzyme]-L-cysteine + [NLRP1B]-N-terminal-amino acid = [E1 ubiquitin-activating enzyme]-L-cysteine + N-terminal-ubiquitinyl-[NLRP1B]
   note: natural substrates
   ids: BRENDA BS457261
- RING-type E3 ubiquitin transferase (EC 2.3.2.27): S-ubiquitinyl-[E2 ubiquitin-conjugating enzyme]-L-cysteine + [SDIRIP1 protein]-L-lysine = [E2 ubiquitin-conjugating enzyme]-L-cysteine + N6-ubiquitinyl-[SDIRIP1 protein]-L-lysine
   note: natural substrates
   ids: BRENDA BS434802
- HECT-type E3 ubiquitin transferase (EC 2.3.2.26): S-ubiquitinyl-[HECT-type E3 ubiquitin transferase]-L-cysteine + [Sox6 protein]-L-lysine = [HECT-type E3 ubiquitin transferase]-L-cysteine + N6-ubiquitinyl-[Sox6 protein]-L-lysine
   note: natural substrates
   ids: BRENDA BS434803
- N-acetylmuramoyl-L-alanyl-D-glutamyl-L-lysyl-(N6-glycyl)-D-alanyl-D-alanine-diphosphoundecaprenyl-N-acetylglucosamine:glycine glycyltransferase (EC 2.3.2.17): MurNAc-L-Ala-D-isoglutaminyl-L-Lys-(N6-Gly)-D-Ala-D-Ala-diphospho-ditrans,octacis-undecaprenyl-GlcNAc + 2 glycyl-tRNAGly = MurNAc-L-Ala-D-isoglutaminyl-L-Lys-(N6-tri-Gly)-D-Ala-D-Ala-diphospho-ditrans,octacis-undecaprenyl-GlcNAc + 2 tRNAGly
   note: natural substrates, nucleotide
   ids: BRENDA BR49240
- N-acetylmuramoyl-L-alanyl-D-glutamyl-L-lysyl-(N6-triglycine)-D-alanyl-D-alanine-diphosphoundecaprenyl-N-acetylglucosamine:glycine glycyltransferase (EC 2.3.2.18): MurNAc-L-Ala-D-isoglutaminyl-L-Lys-(N6-tri-Gly)-D-Ala-D-Ala-diphospho-ditrans,octacis-undecaprenyl-GlcNAc + glycyl-tRNAGly = MurNAc-L-Ala-D-isoglutaminyl-L-Lys-(N6-penta-Gly)-D-Ala-D-Ala-diphospho-ditrans,octacis-undecaprenyl-GlcNAc + tRNAGly
   note: natural substrates, nucleotide
   ids: BRENDA BS434691
- (E3-independent) E2 ubiquitin-conjugating enzyme (EC 2.3.2.24): [E1 ubiquitin-activating enzyme]-S-ubiquitinyl-L-cysteine + [AMPKalpha2]-L-lysine48 = [E1 ubiquitin-activating enzyme]-L-cysteine + [AMPKalpha2]-N6-monoubiquitinyl-L-lysine48
   note: natural substrates
   ids: BRENDA BS457364
- (E3-independent) E2 ubiquitin-conjugating enzyme (EC 2.3.2.24): [E1 ubiquitin-activating enzyme]-S-ubiquitinyl-L-cysteine + [BAP1]-L-lysine = [E1 ubiquitin-activating enzyme]-L-cysteine + [BAP1]-N6-monoubiquitinyl-L-lysine
   note: natural substrates
   ids: BRENDA BS457365
- (E3-independent) E2 ubiquitin-conjugating enzyme (EC 2.3.2.24): [E1 ubiquitin-activating enzyme]-S-ubiquitinyl-L-cysteine + [BMAL1]-L-lysine = [E1 ubiquitin-activating enzyme]-L-cysteine + [BMAL1]-N6-monoubiquitinyl-L-lysine
   note: natural substrates
   ids: BRENDA BS457366
- (E3-independent) E2 ubiquitin-conjugating enzyme (EC 2.3.2.24): [E1 ubiquitin-activating enzyme]-S-ubiquitinyl-L-cysteine + [Hippel-Lindau protein]-L-lysine = [E1 ubiquitin-activating enzyme]-L-cysteine + [Hippel-Lindau protein]-N6-monoubiquitinyl-L-lysine
   note: natural substrates
   ids: BRENDA BS457367
- cullin-RING-type E3 NEDD8 transferase (EC 2.3.2.32): [E2 NEDD8-conjugating enzyme]-S-[NEDD8-protein]-yl-L-cysteine + [cullin 1]-L-lysine = [E2 NEDD8-conjugating enzyme]-L-cysteine + [cullin 1]-N6-[NEDD8-protein]-yl-L-lysine
   note: natural substrates
   ids: BRENDA BS442602
- cullin-RING-type E3 NEDD8 transferase (EC 2.3.2.32): [E2 NEDD8-conjugating enzyme]-S-[NEDD8-protein]-yl-L-cysteine + [cullin 1]-L-lysine720 = [E2 NEDD8-conjugating enzyme]-L-cysteine + [cullin 1]-N6-[NEDD8-protein]-yl-L-lysine720
   note: natural substrates
   ids: BRENDA BS442601
- cullin-RING-type E3 NEDD8 transferase (EC 2.3.2.32): [E2 NEDD8-conjugating enzyme]-S-[NEDD8-protein]-yl-L-cysteine + [cullin 2]-L-lysine = [E2 NEDD8-conjugating enzyme]-L-cysteine + [cullin 2]-N6-[NEDD8-protein]-yl-L-lysine
   note: natural substrates
   ids: BRENDA BS442603
- cullin-RING-type E3 NEDD8 transferase (EC 2.3.2.32): [E2 NEDD8-conjugating enzyme]-S-[NEDD8-protein]-yl-L-cysteine + [cullin 3]-L-lysine = [E2 NEDD8-conjugating enzyme]-L-cysteine + [cullin 3]-N6-[NEDD8-protein]-yl-L-lysine
   note: natural substrates
   ids: BRENDA BS442604
- cullin-RING-type E3 NEDD8 transferase (EC 2.3.2.32): [E2 NEDD8-conjugating enzyme]-S-[NEDD8-protein]-yl-L-cysteine + [cullin 4]-L-lysine = [E2 NEDD8-conjugating enzyme]-L-cysteine + [cullin 4]-N6-[NEDD8-protein]-yl-L-lysine
   note: natural substrates
   ids: BRENDA BS442605
- cullin-RING-type E3 NEDD8 transferase (EC 2.3.2.32): [E2 NEDD8-conjugating enzyme]-S-[NEDD8-protein]-yl-L-cysteine + [cullin Cdc53]-L-lysine = [E2 NEDD8-conjugating enzyme]-L-cysteine + [cullin Cdc53]-N6-[NEDD8-protein]-yl-L-lysine
   note: natural substrates
   ids: BRENDA BS442606
- cullin-RING-type E3 NEDD8 transferase (EC 2.3.2.32): [E2 NEDD8-conjugating enzyme]-S-[NEDD8-protein]-yl-L-cysteine + [cullin-1]-L-lysine = [E2 NEDD8-conjugating enzyme]-L-cysteine + [cullin-1]-N6-[NEDD8-protein]-yl-L-lysine
   note: natural substrates
   ids: BRENDA BS442607
- RCR-type E3 ubiquitin transferase (EC 2.3.2.33): [E2 ubiquitin-conjugating enzyme]-S-ubiquitinyl-L-cysteine + [acceptor protein]-L-threonine = [E2 ubiquitin-conjugating enzyme]-L-cysteine + [acceptor protein]-3-O-ubiquitinyl-L-threonine
   note: natural substrates, generic
   ids: BRENDA BR52991
- RING-type E3 ubiquitin transferase (cysteine targeting) (EC 2.3.2.36): [E2 ubiquitin-conjugating enzyme]-S-ubiquitinyl-L-cysteine + [acceptor protein]-L-cysteine = [E2 ubiquitin-conjugating enzyme]-L-cysteine + [acceptor protein]-S-ubiquitinyl-L-cysteine
   note: natural substrates, generic
   ids: BRENDA BR53191
- RCR-type E3 ubiquitin transferase (EC 2.3.2.33): [RCR-type E3 ubiquitin transferase]-S-ubiquitinyl-L-cysteine + [acceptor protein]-L-threonine = [RCR-type E3 ubiquitin transferase]-L-cysteine + [acceptor protein]-3-O-ubiquitinyl-L-threonine
   note: natural substrates, generic
   ids: BRENDA BR52993
- glutaminyl-peptide cyclotransferase (EC 2.3.2.5): L-glutaminyl-Abeta(3-42) peptide = 5-oxoprolyl-Abeta(3-42) peptide + NH3
   note: natural substrates, generic
   ids: BRENDA BS457193
- glutaminyl-peptide cyclotransferase (EC 2.3.2.5): L-glutaminyl-Abeta3-40/42 = 5-oxoprolyl-Abeta3-40/42 + NH3
   note: natural substrates
   ids: BRENDA BS457195
- glutaminyl-peptide cyclotransferase (EC 2.3.2.5): L-glutaminyl-Abeta3-40/42 peptide = 5-oxoprolyl-Abeta3-40/42 peptide + NH3
   note: natural substrates, generic
   ids: BRENDA BS457194
- glutaminyl-peptide cyclotransferase (EC 2.3.2.5): L-glutaminyl-CCL2 = 5-oxoprolyl-CCL2 + NH3
   note: natural substrates
   ids: BRENDA BS457196
- glutaminyl-peptide cyclotransferase (EC 2.3.2.5): L-glutaminyl-CD47 = 5-oxoprolyl-CD47 + NH3
   note: natural substrates
   ids: BRENDA BS457197
- peptidyltransferase (EC 2.3.2.12): Met-Phe-tRNAPhe + Phe-tRNAPhe = tRNAPhe + Met-Phe(Phe-tRNA2)
   note: natural substrates, generic, nucleotide
   ids: BRENDA BS457218
- cyclo(L-leucyl-L-phenylalanyl) synthase (EC 2.3.2.20); cyclo-(L-Trp-L-Trp) synthase (EC 2.3.2.B16): L-tryptophanyl-tRNATrp + L-tryptophanyl-tRNATrp = 2 tRNATrp + cyclo(L-tryptophanyl-L-tryptophanyl)
   note: natural substrates, nucleotide
   ids: BRENDA BS434683
- ergosteryl-3beta-O-glycine synthase (EC 2.3.2.B18): ATP + glycine + ergosterol = AMP + diphosphate + ergosteryl-3beta-O-glycine
   note: natural substrates
   ids: BRENDA BS460146
- ergosteryl-3beta-O-L-aspartate synthase (EC 2.3.2.B17): ATP + Asp + ergosterol = AMP + diphosphate + ergosteryl-3beta-O-L-aspartate
   note: natural substrates
   ids: BRENDA BS460144
- ergosteryl-3beta-O-glycine synthase (EC 2.3.2.B18): ATP + glycine + tRNAGly = AMP + diphosphate + L-glycyl-tRNAGly
   note: natural substrates, generic, nucleotide
   ids: BRENDA BS460147
- arginyltransferase (EC 2.3.2.8): L-arginyl-tRNAArg + protein = tRNAArg + L-arginyl-[protein]
   note: natural substrates, nucleotide, protein
   ids: BRENDA BR44116
- lysine/arginine leucyltransferase (EC 2.3.2.6): L-phenylalanyl-tRNAPhe + protein = tRNAPhe + L-phenylalanyl-[protein]
   note: natural substrates, nucleotide, protein
   ids: BRENDA BS434682
- lysine/arginine leucyltransferase (EC 2.3.2.6): L-phenylalanyl-tRNA + protein = tRNA + L-phenylalanyl-protein
   note: natural substrates, nucleotide, protein
   ids: BRENDA BS407255
- gamma-glutamyltransferase (EC 2.3.2.2): L-Glu-4-nitroanilide + glutathione = 4-nitroaniline + 5-L-glutamyl-glutathione
   note: natural substrates
   ids: BRENDA BS370350
- agaritine gamma-glutamyltransferase (EC 2.3.2.9): 4-hydrazinobenzoic acid + L-glutamine = beta-N-(gamma-L-glutamyl)-4-carboxyphenylhydrazine
   note: natural substrates
   ids: BRENDA BS434559
- N-acetylmuramoyl-L-alanyl-D-glutamyl-L-lysyl-(N6-triglycine)-D-alanyl-D-alanine-diphosphoundecaprenyl-N-acetylglucosamine:glycine glycyltransferase (EC 2.3.2.18): N-acetylmuramoyl-L-alanyl-D-isoglutaminyl-L-lysyl-(N6-triglycyl)-D-alanyl-D-alanine-diphospho-ditrans,octacis-undecaprenyl-N-acetylglucosamine + 2 glycyl-tRNAGly = N-acetylmuramoyl-L-alanyl-D-isoglutaminyl-L-lysyl-(N6-pentaglycyl)-D-alanyl-D-alanine-diphospho-ditrans,octacis-undecaprenyl-N-acetylglucosamine + 2 tRNAGly
   note: natural substrates, nucleotide
   ids: BRENDA BR49241
- cyclo(L-leucyl-L-phenylalanyl) synthase (EC 2.3.2.20): L-phenylalanyl-tRNAPhe + L-phenylalanyl-tRNAPhe = 2 tRNAPhe + cyclo(L-phenylalanyl-L-phenylalanyl)
   note: natural substrates, nucleotide
   ids: BRENDA BS434680